6 reactions in ModelSEED biochemistry, ordered through shared intermediates.

1. 2-Oxoglutarate + L-Tryptophan <=> L-Glutamate + Indolepyruvate
  L-Tryptophan:2-oxoglutarate aminotransferase, rxn00483; EC 2.6.1.27
2. NAD + Indolelactate <=> NADH + H+ + Indolepyruvate
  Indolelactate:NAD+ oxidoreductase, rxn01447; EC 1.1.1.110; dG'0 -4.0 +/- 0.0 kcal/mol (openTECR)
3. NAD + (R)-3-(indol-3-yl)lactate <=> NADH + H+ + Indolepyruvate
  unnamed reaction, rxn44003; dG'0 -4.0 +/- 0.0 kcal/mol (openTECR)
4. ETF-Oxidized + indole-3-propionate <=> 3-(3-indolyl)acrylic acid + ETF-Reduced
  unnamed reaction, rxn45361
5. 3-(indol-3-yl)acryloyl-CoA + (R)-3-(indol-3-yl)lactate <=> 3-(3-indolyl)acrylic acid + (R)-3-(indol-3-yl)lactoyl-CoA
  unnamed reaction, rxn43343; dG'0 -0.0 +/- 0.0 kcal/mol (eQuilibrator)
6. (R)-3-(indol-3-yl)lactoyl-CoA <=> H2O + 3-(indol-3-yl)acryloyl-CoA
  unnamed reaction, rxn40939; EC 4.2.1.bt; dG'0 0.6 +/- 0.4 kcal/mol (eQuilibrator)

Name of this MetaCyc pathway: L-tryptophan degradation XIII (Stickland reaction)
Classes: L-tryptophan Degradation; Proteinogenic Amino Acid Degradation; Amino Acid Degradation; Degradation/Utilization/Assimilation
Contains: L-tryptophan degradation IV (via indole-3-lactate)